Ortholog: guanine nucleotide-binding protein subunit gamma, fungi
KEGG ortholog K07973
Symbol: GNG

[Pathways]
  MAPK signaling pathway - yeast (map04011)

[Genes in model organisms]
  Saccharomyces cerevisiae (budding yeast): STE18
